A biochemical reaction

Equation
N-Acetylisatin <=> N-Acetylindoxyl + Oxygen

Compounds
* Oxygen (C00007, O2)
* N-Acetylisatin (C02172, C10H7NO3)
* N-Acetylindoxyl (C02298, C10H9NO2)

Substrate-product pairs
* N-Acetylisatin / N-Acetylindoxyl (RC01011)

Pathways
* Tryptophan metabolism (map00380)

The reaction described above: N-acetylindoxyl:oxygen oxidoreductase
KEGG reaction R03873

Enzymes
* acetylindoxyl oxidase (EC 1.7.3.2)

Comment
* incomplete reaction

Cross-references
* RHEA: 16944
